Organism: Mycolicibacterium smegmatis (strain ATCC 700084 / mc(2)155) (Mycobacterium smegmatis)

Sub-pathway: AMP from IMP
Step 1 of 2: Adenylosuccinate synthetase, gene purA (MSMEG_0759), UniProt A0QQH7, EC 6.3.4.4
  IMP + L-aspartate + GTP = N(6)-(1,2-dicarboxyethyl)-AMP + GDP + phosphate + 2 H(+) [RHEA:15753]
  Cofactors: Mg(2+)
  Location: Cytoplasm
  Evidence for the pathway: by sequence model

Pathway: AMP biosynthesis via de novo pathway (purine metabolism) in Mycolicibacterium smegmatis (strain ATCC 700084 / mc(2)155) (Mycobacterium smegmatis).
